Pathway figure: Steroid biosynthesis pathway
Paper: Association between the CYP11 family and six cancer types. ZIWEI FAN, et al. Oncol Lett. 2016 Jul;12(1):35-40. PMC4906842, F2
Text mining of the figure suggests these Homo sapiens genes: CYP11A1, STS, CYP17A1, CYP11B1, CYP11B2

Caption: Steroid biosynthesis pathway. CYP11 family is involved in numerous steroid biosynthesis pathways. Blue color corresponds to downregulated expression; red color corresponds to mutation. CYP, cytochrome P450; SULT2B1, sulfotransferase family cytosolic 2B member 1; STS, sequence tagged site; HDS3β, hydroxysteroid dehydrogenase 3β.
